Aldh1a7 (MGI:MGI:1347050)
GO-CAM causal activity model. Organism: Mus musculus.

Annotated activities:
- Aldh1a7 acts causally upstream of or within not retinoic acid metabolic process [direct assay: PMID 10191271]